Colforsin
Danio rerio, Comparative Toxicogenomics Database, MeSH D005576

Colforsin results in increased expression of mRNA:
- cga (PMID 24747804)

Colforsin results in decreased activity of protein:
- shha (PMID 12727446)

Effects on cell and tissue processes:
- Colforsin results in decreased leukocyte migration, in Embryo, Nonmammalian (PMID 23539630)
